Reaction: dTDP-L-oleandrose (MNXM1082) + S-adenosyl-L-homocysteine (MNXM1102167) + H(+) (MNXM1) = S-adenosyl-L-methionine (MNXM1363767) + dTDP-L-olivose (MNXM3985)
Mass and charge balanced.
Compounds:
- dTDP-L-oleandrose (MNXM1082; chebi:29732), C17H28N2O14P2, charge 0, SMILES CO[C@H]1C[C@@H](OP(=O)(O)OP(=O)(O)OC[C@H]2O[C@@H](N3C=C(C)C(=O)NC3=O)C[C@@H]2O)O[C@@H](C)[C@@H]1O
- S-adenosyl-L-homocysteine (MNXM1102167; chebi:57856), C14H20N6O5S, charge 0, SMILES NC1=NC=NC2=C1N=CN2[C@@H]1O[C@H](CSCC[C@H]([NH3+])C(=O)[O-])[C@@H](O)[C@H]1O
- H(+) (MNXM1; mnx:PROTON), H, charge 1, SMILES [H+]
- S-adenosyl-L-methionine (MNXM1363767; chebi:59789), C15H23N6O5S, charge 1, SMILES C[S+](CC[C@H]([NH3+])C(=O)[O-])C[C@H]1O[C@@H](N2C=NC3=C2N=CN=C3N)[C@H](O)[C@@H]1O
- dTDP-L-olivose (MNXM3985; chebi:29733), C16H26N2O14P2, charge 0, SMILES CC1=CN([C@H]2C[C@H](O)[C@@H](COP(=O)(O)OP(=O)(O)O[C@@H]3C[C@H](O)[C@@H](O)[C@H](C)O3)O2)C(=O)NC1=O

The same reaction in each source database:
- ModelSEED: S-Adenosyl-L-methionine + dTDP-L-olivose = S-Adenosyl-homocysteine + H+ + dTDP-L-oleandrose

Names: R06432

Source identifiers: ModelSEED rxn04294
MetaNetX MNXR134642
